Pathway figure: De novo reconstitution of prenylnaringenin biosynthetic pathway in the yeast Saccharomyces cerevisiae
Paper: Synthetic production of prenylated naringenins in yeast using promiscuous microbial prenyltransferases. Shota Isogai, et al. Metab Eng Commun. 2021 Jun;12:e00169. PMC8040282, F1

Caption: Schematic illustration of de novo reconstitution of prenylnaringenin biosynthetic pathway in the yeast Saccharomyces cerevisiae. This approach includes two important strategic aspects: a naringenin biosynthesis platform (surrounded by the dashed line) and a prenyltransferase (PT) module for catalyzing the prenylation of the naringenin product. In the naringenin biosynthesis platform, six enzymes serve to produce naringenin from ʟ-phenylalanine through five metabolic reaction steps. Synthesized naringenin then is prenylated by PTs of varying specificities, which catalyze this key step of prenylnaringenin biosynthesis. The botanical naringenin 8-prenyltransferase (SfN8DT-1) and promiscuous microbial (actinomycete and fungal) PTs are used for prenylation of naringenin. Structures of known prenylnaringenins isolated from plants are presented, and include 8-prenylnaringenin (8-PN), 3′-prenylnaringenin (3′-PN), and 6-prenylnaringenin (6-PN). PAL, phenylalanine ammonia lyase; C4H, trans-cinnamate 4-monooxygenase (a cytochrome P450 enzyme); CPR, cytochrome P450 reductase; 4CL, 4-coumaric acid-CoA ligase; CHS, chalcone synthase; CHI, chalcone isomerase.
